A drug

[Properties]
  Formula: C24H31ClO7
  Exact mass: 466.1758
  Mol weight: 466.95

[Efficacy]
  Anti-inflammatory (topical), Glucocorticoid receptor agonist

[Targets]
  NR3C1 (GR)

[Pathways of the targets]
  Neuroactive ligand-receptor interaction (hsa04080)

[Class]
  Anti-inflammatory
  DG01955  Corticosteroid
  DG02068  Glucocorticoid

This drug is Loteprednol etabonate (JAN/USAN).
KEGG drug D01689
Also called: Lotemax (TN)

[Products]
  LOTEPREDNOL ETABONATE (ARMAS PHARMACEUTICALS), LOTEPREDNOL ETABONATE (ARMAS PHARMACEUTICALS), LOTEPREDNOL ETABONATE (ARMAS PHARMACEUTICALS), LOTEPREDNOL ETABONATE (Amneal Pharmaceuticals NY LLC), LOTEPREDNOL ETABONATE (Amneal Pharmaceuticals NY LLC), LOTEPREDNOL ETABONATE (Bausch & Lomb Americas), LOTEPREDNOL ETABONATE (Bausch & Lomb Americas), LOTEPREDNOL ETABONATE (Bausch & Lomb Incorporated), LOTEPREDNOL ETABONATE (Bryant Ranch Prepack), LOTEPREDNOL ETABONATE (Lupin Pharmaceuticals), LOTEPREDNOL ETABONATE (NorthStar RxLLC), LOTEPREDNOL ETABONATE (Oceanside Pharmaceuticals), LOTEPREDNOL ETABONATE (Padagis US LLC), LOTEPREDNOL ETABONATE (Padagis US LLC), LOTEPREDNOL ETABONATE (Sun Pharmaceutical Industries)

[Classification]
  Anatomical Therapeutic Chemical (ATC) classification > S SENSORY ORGANS > S01 OPHTHALMOLOGICALS > S01B ANTIINFLAMMATORY AGENTS > S01BA Corticosteroids, plain > S01BA14 Loteprednol
  USP drug classification > Ophthalmic Agents > Ophthalmic Anti-inflammatories > Glucocorticoids, Ophthalmic > Loteprednol
  Drug groups > Anti-inflammatory > DG01955  Corticosteroid > DG02068  Glucocorticoid > DG01127  Loteprednol
  Drug classes > Anti-inflammatory > DG01955  Corticosteroid
  Target-based classification of drugs > Nuclear receptors > Estrogen like receptors > 3-Ketosteroid receptor > NR3C1 (GR)

[Comment]
  ATC code: S01BA14
  Chemical structure group: DG01127
  Product (DG01127): D01689<US>
  Product (mixture): D12133<US>

[Cross-references]
  CAS: 82034-46-6
  PubChem: 7848752
  LigandBox: D01689
  NIKKAJI: J418.181F
